MNXR149029: quinoline-3,4-diol 2,4-dioxygenase (carbon monoxide-forming)

Reaction: 3-hydroxy-1H-quinolin-4-one (MNXM2153) + O2 (MNXM735438) = N-formylanthranilate (MNXM2265) + carbon monoxide(1+) (MNXM726638)
Mass and charge balanced.
Compounds:
- 3-hydroxy-1H-quinolin-4-one (MNXM2153; chebi:16569), C9H7NO2, charge 0, SMILES O=C1C(O)=CNC2=C1C=CC=C2
- O2 (MNXM735438; chebi:15379), O2, charge 0, SMILES O=O
- N-formylanthranilate (MNXM2265; chebi:18410), C8H6NO3, charge -1, SMILES O=CNC1=CC=CC=C1C(=O)[O-]
- carbon monoxide(1+) (MNXM726638; chebi:58072), CHO, charge 1, SMILES [H]C#[O+]
EC numbers: 1.13.11.47 (3-hydroxy-4-oxoquinoline 2,4-dioxygenase)

The same reaction in each source database:
- ModelSEED rxn03364 (quinoline-3,4-diol 2,4-dioxygenase (carbon monoxide-forming); (1H)-3-hydroxy-4-oxoquinoline 2,4-dioxygenase; 3-hydroxy-1H-quinolin-4-one 2,4-dioxygenase (CO-forming); 3-hydroxy-4(1H)-one, 2,4-dioxygenase; 3-hydroxy-4-oxo-1,4-dihydroquinoline 2,4-dioxygenase; 3-hydroxy-4-oxoquinoline 2,4-dioxygenase; Quinoline-3,4-diol 2,4-dioxygenase (carbon monoxide-forming); R04915; quinoline-3,4-diol 2,4-dioxygenase): O2 + Quinoline-3,4-diol = CO + Formylanthranilate
- ModelSEED rxn03985 (3-hydroxy-1H-quinolin-4-one 2,4-dioxygenase (CO-forming)): O2 + 3-Hydroxy-1H-quinolin-4-one = CO + Formylanthranilate
